Reaction class: C1c-C1y:N1a+*-*+C1y:C1b+C6a-C1b+C1x; C6a-C1x:O6a-*:C1c+O6a-C1y+O7x; N5x-N4y:*-C1a:C8x+C8y-C8x+C8y; O6a-O7x:*-C7x:C6a-C1x
KEGG reaction class RC02157 (atom-type changes at the reaction centre, the different atoms and the matched atoms)

Substrate-product pairs:
* L-Histidine / Pilocarpine

Reactions:
* L-Histidine <=> Pilocarpine (R08413)

Pathways:
* Biosynthesis of secondary metabolites (rn01110)
